EC 1.11.1.16: versatile peroxidase (BRENDA) (part 4 of 5)

Imami, A.; Riemer, S.; Schulze, M.; Amelung, F.; Gorshkov, V.; Ruehl, M.; Ammenn, J.; Zorn, H. Depolymerization of lignosulfonates by submerged cultures of the basidiomycete Irpex consors and cloning of a putative versatile peroxidase (2015), Enzyme Microb. Technol., 81, 8-15 .
Organisms: Cerrena consors
Natural substrates and products: Mn2+ + H+ + H2O2 -> Mn3+ + H2O
Source tissue: mycelium
Cloning: expressed in Escherichia coli Top10 cells
Purification: HiTrap Sepharose column chromatography

Siddiqui, K.S.; Ertan, H.; Charlton, T.; Poljak, A.; Daud Khaled, A.K.; Yang, X.; Marshall, G.; Cavicchioli, R. Versatile peroxidase degradation of humic substances use of isothermal titration calorimetry to assess kinetics, and applications to industrial wastes (2014), J. Biotechnol., 178, 1-11 .
Organisms: Bjerkandera adusta
Substrates and products: fulvic acid + H2O2 -> ? + H2O; humic acid + H2O2 -> ? + H2O
KM: for humic acid (Hill coefficient 1.2, absence of Mn2+, Km value 0.08 g/l, pH 3.5, 25°C); for humic acid (Hill coefficient 2.8, presence of Mn2+, Km value 0.005 g/l, pH 3.5, 25°C); for fulvic acid (Hill coefficient 3.0, presence of Mn2+, Km value 0.009 g/l, pH 3.5, 25°C); for fulvic acid (Hill coefficient 3.6, absence of Mn2+, Km value 0.044 g/l, pH 3.5, 25°C)
kcat: 0.018 s-1 for fulvic acid (Hill coefficient 3.6, absence of Mn2+, pH 3.5, 25°C); 0.02 s-1 for humic acid (Hill coefficient 2.8, presence of Mn2+, pH 3.5, 25°C); 0.021 s-1 for humic acid (Hill coefficient 1.2, absence of Mn2+, pH 3.5, 25°C); 0.045 s-1 for fulvic acid (Hill coefficient 3.0, presence of Mn2+, pH 3.5, 25°C)
kcat/KM: for humic acid (Hill coefficient 1.2, absence of Mn2+, kcat/Km value 15.5 g/l/min, pH 3.5, 25°C); for humic acid (Hill coefficient 2.8, presence of Mn2+, kcat/Km value 240 g/l/min, pH 3.5, 25°C); for fulvic acid (Hill coefficient 3.0, presence of Mn2+, kcat/Km value 300 g/l/min, pH 3.5, 25°C); for fulvic acid (Hill coefficient 3.6, absence of Mn2+, kcat/Km value 25 g/l/min, pH 3.5, 25°C)
Source tissue: commercial preparation
Application: degradation (the allosteric behaviour of the VP enzyme promotes a high level of regulation of activity during the breakdown of model and industrial ligninolytic substrates, such as effluent from a pulp and paper plant, and fouled membrane solids extracted from a ground water treatment membrane)

Schüttmann, I.; Bouws, H.; Szweda, R.; Suckow, M.; Czermak, P.; Zorn, H. Induction, characterization, and heterologous expression of a carotenoid degrading versatile peroxidase from Pleurotus sapidus (2014), J. Mol. Catal. B, 103, 79-84 .
Organisms: Pleurotus sapidus
Protein: Q4QZ27
Substrates and products: 2,2'-azino-bis(3-ethylbenzothiazoline-6-sulfonic acid) + H+ + H2O2 -> ?; beta-carotene + H+ + H2O2 -> ?; no activity with Phenol Red and Remazol Brilliant Blue; syringol + H+ + H2O2 -> ?; veratryl alcohol + H+ + H2O2 -> veratraldehyde + H2O
KM: 0.05 mM for beta-carotene (at 30°C and pH 4.5); 0.14 mM for syringol (at 30°C and pH 4.5); 0.17 mM for veratryl alcohol (at 30°C and pH 4.5); 0.18 mM for 2,2'-azino-bis(3-ethylbenzothiazoline-6-sulfonic acid) (at 30°C and pH 4.5)
kcat: 1000 s-1 for beta-carotene (at 30°C and pH 4.5); 1600 s-1 for veratryl alcohol (at 30°C and pH 4.5); 12300 s-1 for 2,2'-azino-bis(3-ethylbenzothiazoline-6-sulfonic acid) (at 30°C and pH 4.5); 54500 s-1 for syringol (at 30°C and pH 4.5)
Specific activity: 0.4 µmol/min/mg (with beta-carotene as substrate, at 30°C and pH 4.5); 1.2 µmol/min/mg (with syringol as substrate, at 30°C and pH 4.5); 1.4 µmol/min/mg (with 2,2'-azino-bis(3-ethylbenzothiazoline-6-sulfonic acid) as substrate, at 30°C and pH 4.5); 2.3 µmol/min/mg (with veratryl alcohol as substrate, at 30°C and pH 4.5)
Subunits: x * 38000, SDS-PAGE; x * 34600, calculated from amino acid sequence
pH optimum: 4.5
pH range: 3-6.5 (more than 60% activity between pH 3.0 and 6.5)
Temperature optimum: 30 °C
pI: 3.6 (isoelectric focusing)
Cloning: expressed in Hansenula polymorpha strain RB11
Purification: DEAE FF' column chromatography and Superdex 200 gel filtration

Saez-Jimenez, V.; Fernandez-Fueyo, E.; Medrano, F.J.; Romero, A.; Martinez, A.T.; Ruiz-Duenas, F.J. Improving the pH-stability of versatile peroxidase by comparative structural analysis with a naturally-stable manganese peroxidase (2015), PLoS ONE, 10, e0140984 .
Organisms: Pleurotus eryngii
Protein: vpl2 (O94753)
Substrates and products: 2,2'-azino-bis(3-ethylbenzothiazoline-6-sulfonic acid) + H2O2 + H+ -> ?; Mn2+ + H+ + H2O2 -> Mn3+ + H2O; Mn2+ + H2O2 + Reactive Black 5 -> ?
pH optimum: 4.5
Crystal structure: sitting drop vapor diffusion method, using 0.1 M sodium MES buffer at pH 6.5, 25% (w/v) PEG 4000 and 0.2 M MgCl2
Cloning: expressed in Escherichia coli W3110 cells
Purification: Resource-Q column chromatography
Renaturation: using 0.16 M urea, 0.02 mM hemin, 5 mM CaCl2, 0.5 mM GSSG, 0.1 mM dithiothreitol, and 0.1 mg/ml protein in 20 mM Tris-HCl at pH 9.5
Names used: Vpl2 (isoform)

Palma, C.; Lloret, L.; Sepulveda, L.; Contreras, E. Production of versatile peroxidase from Pleurotus eryngii by solid-state fermentation using agricultural residues and evaluation of its catalytic properties (2016), Prep. Biochem. Biotechnol., 46, 200-207 .
Organisms: Pleurotus eryngii
Inhibitors (-): H2O2 (inhibitory in the absence of substrate)
Application: synthesis (enzyme is produced by solid-state fermentation, using the agricultural residue banana peel as growth medium. An enzymatic activity of 10800 U/l i.e. 36 U/g of substrate is detected after 18 days, whereas only 1800 U/l are reached by conventional submerged fermentation with glucose-based medium)

Vignali, E.; Tonin, F.; Pollegioni, L.; Rosini, E. Characterization and use of a bacterial lignin peroxidase with an improved manganese-oxidative activity (2018), Appl. Microbiol. Biotechnol., 102, 10579-10588 .
Organisms: Rhodococcus jostii
Protein: RHA1_ro02407 (Q0SE24)
Substrates and products: 1-phenyl-1,2-ethandiol + H2O2 -> ? + 2 H2O (substrate of N246A mutant enzyme); 1-phenyl-1-propanol + H2O2 -> ? + 2 H2O (substrate of N246A mutant enzyme); 1-phenyl-2-propanol + H2O2 -> ? + 2 H2O (substrate of N246A mutant enzyme); 1-phenylethanol + H2O2 -> ? + 2 H2O (substrate of N246A mutant enzyme); 2 Mn(II) + 2 H+ + H2O2 -> 2 Mn(III) + 2 H2O (activity of EC 1.11.1.13); 2,2'-azino-bis(3-ethylbenzothiazoline-6-sulfonic acid) + 2 H+ + H2O2 -> oxidized 2,2'-azino-bis(3-ethylbenzothiazoline-6-sulfonic acid) + 2 H2O; 2,6-dimethoxyphenol + 2 H+ + H2O2 -> oxidized 2,6-dimethoxyphenol + 2 H2O; Azure B + 2 H+ + H2O2 -> oxidized Azure B + 2 H2O (dye decolorization, substrate of N246A mutant enzyme); guaiacylglycerol-beta-guaiacyl ether + H2O2 -> glycerol + guaiacol + 2 H2O (GGE, substrate of mutant enzyme N246A); enzyme DypB degrades solvent-obtained fractions of a Kraft lignin. The recombinant mutant enzyme Rh_DypB shows a classical peroxidase activity which is significantly increased by adding Mn2+ ions, kinetic parameters for H2O2, Mn2+, ABTS, and 2,6-DMP are determined. The enzyme shows broad dye-decolorization activity, especially in the presence of Mn2+, oxidizes various aromatic monomers from lignin, and cleaves the guaiacylglycerol-beta-guaiacyl ether (GGE), i.e., the Calpha-Cbeta bond of the dimeric lignin model molecule of beta-O-4 linkages. Under optimized conditions, 2 mM GGE is fully cleaved by recombinant Rh_DypB, generating guaiacol in only 10 min, at a rate of 12.5 micromol/min/mg enzyme. Screening of oxidation activity on monomeric lignin model compounds, overview; Reactive Black 5 + 2 H+ + H2O2 -> oxidized Reactive Black 5 + 2 H2O (dye decolorization, substrate of N246A mutant enzyme); remazol brilliant blue R + H2O2 -> oxidized remazol brilliant blue R + 2 H2O (substrate of N246A mutant enzyme); veratryl alcohol + H2O2 -> 3,4-dimethoxybenzoic acid + 2 H2O (substrate of N246A mutant enzyme)
Metals and ions: Mn2+ (activates); NaCl (activates 2 fold at 1 M, pH 5.0, 25°C)
Inhibitors (-): DMSO (50% inhibition at 20%, 90% inhibition at 30%, pH 5.0, 25°C); Tween-80 (80% inhibition at 5%, pH 5.0, 25°C)
KM: Michaelis-Menten kinetics by mutant enzyme N246A; 0.03 mM for H2O2 (pH 5.0, 25°C, recombinant enzyme mutant N246A, in presence of 50 mM 2,2'-azino-bis(3-ethylbenzothiazoline-6-sulfonic acid)); 0.04 mM for H2O2 (pH 5.0, 25°C, recombinant enzyme mutant N246A, in presence of 50 mM 2,2'-azino-bis(3-ethylbenzothiazoline-6-sulfonic acid) and 2 mM Mn2+); 3.1 mM for Mn(II) (pH 5.0, 25°C, recombinant enzyme mutant N246A, in presence of 0.3 mM H2O2); 11.2 mM for Mn(II) (pH 5.0, 25°C, recombinant enzyme mutant N246A, in presence of 1.5 mM H2O2); 14.9 mM for 2,2'-azino-bis(3-ethylbenzothiazoline-6-sulfonic acid) (pH 5.0, 25°C, recombinant enzyme mutant N246A, in presence of 1.5 mM H2O2); 15.6 mM for 2,2'-azino-bis(3-ethylbenzothiazoline-6-sulfonic acid) (pH 5.0, 25°C, recombinant enzyme mutant N246A, in presence of 0.3 mM H2O2); 17.5 mM for 2,6-dimethoxyphenol (pH 5.0, 25°C, recombinant enzyme mutant N246A, in presence of 0.3 mM H2O2); 29.5 mM for 2,6-dimethoxyphenol (pH 5.0, 25°C, recombinant enzyme mutant N246A, in presence of 1.5 mM H2O2)
kcat: 0.45 s-1 for 2,6-dimethoxyphenol (pH 5.0, 25°C, recombinant enzyme mutant N246A, in presence of 1.5 mM H2O2); 0.5 s-1 for 2,6-dimethoxyphenol (pH 5.0, 25°C, recombinant enzyme mutant N246A, in presence of 0.3 mM H2O2); 12.6 s-1 for 2,2'-azino-bis(3-ethylbenzothiazoline-6-sulfonic acid) (pH 5.0, 25°C, recombinant enzyme mutant N246A, in presence of 1.5 mM H2O2); 15.4 s-1 for 2,2'-azino-bis(3-ethylbenzothiazoline-6-sulfonic acid) (pH 5.0, 25°C, recombinant enzyme mutant N246A, in presence of 0.3 mM H2O2); 19 s-1 for Mn(II) (pH 5.0, 25°C, recombinant enzyme mutant N246A, in presence of 1.5 mM H2O2); 21.3 s-1 for H2O2 (pH 5.0, 25°C, recombinant enzyme mutant N246A, in presence of 50 mM 2,2'-azino-bis(3-ethylbenzothiazoline-6-sulfonic acid)); 21.4 s-1 for Mn(II) (pH 5.0, 25°C, recombinant enzyme mutant N246A, in presence of 0.3 mM H2O2); 34 s-1 for H2O2 (pH 5.0, 25°C, recombinant enzyme mutant N246A, in presence of 50 mM 2,2'-azino-bis(3-ethylbenzothiazoline-6-sulfonic acid) and 2 mM Mn2+)
kcat/KM: 0.015 mM-1 s-1 for 2,6-dimethoxyphenol (pH 5.0, 25°C, recombinant enzyme mutant N246A, in presence of 1.5 mM H2O2); 0.29 mM-1 s-1 for 2,6-dimethoxyphenol (pH 5.0, 25°C, recombinant enzyme mutant N246A, in presence of 0.3 mM H2O2); 0.85 mM-1 s-1 for 2,2'-azino-bis(3-ethylbenzothiazoline-6-sulfonic acid) (pH 5.0, 25°C, recombinant enzyme mutant N246A, in presence of 1.5 mM H2O2); 0.99 mM-1 s-1 for 2,2'-azino-bis(3-ethylbenzothiazoline-6-sulfonic acid) (pH 5.0, 25°C, recombinant enzyme mutant N246A, in presence of 0.3 mM H2O2); 1.7 mM-1 s-1 for Mn(II) (pH 5.0, 25°C, recombinant enzyme mutant N246A, in presence of 1.5 mM H2O2); 6.9 mM-1 s-1 for Mn(II) (pH 5.0, 25°C, recombinant enzyme mutant N246A, in presence of 0.3 mM H2O2); 710 mM-1 s-1 for H2O2 (pH 5.0, 25°C, recombinant enzyme mutant N246A, in presence of 50 mM 2,2'-azino-bis(3-ethylbenzothiazoline-6-sulfonic acid)); 850 mM-1 s-1 for H2O2 (pH 5.0, 25°C, recombinant enzyme mutant N246A, in presence of 50 mM 2,2'-azino-bis(3-ethylbenzothiazoline-6-sulfonic acid) and 2 mM Mn2+)
Variants: N246A (site-directed mutagenesis, mutant Rh_DypB)
Subunits: determination of the secondary structure of the N246Avariant with alpha-helix and beta-strand content of about 29% and about 19%, respectively
pH optimum: 4 (recombinant enzyme, in absense of Mn2+); 6 (recombinant enzyme, in presense of Mn2+)
Temperature optimum: 55 °C (recombinant enzyme, in absense of Mn2+); 65 °C (recombinant enzyme, in presense of Mn2+)
Temperature range: 3-9 °C (recombinant enzyme, activity range, in absense of Mn2+); 47 °C (recombinant enzyme, activity range, in presense of Mn2+)
pH stability: 6-7 (recombinant enzyme, stable at)
Thermal stability: 25-37 °C (the recombinant enzyme maintains a large part of the starting activity following incubation for 24 h in this temperature range); 63-65 °C (the recombinant enzyme shows a good thermostability with a melting temperature of 63-65°C)
Cloning: design of a synthetic gene encoding the N246Avariant of DypB from Rhodococcus jostii strain RHA1 (Rh_DypB) is designed by back translation of the protein sequence, recombinant overexpression of His-tagged N246A mutant enzyme in Escherichia coli strain BL21(DE3), the enzyme is fully produced as folded holoenzyme, thus without the need for a further reconstitution step
Purification: recombinant His-tagged N246A mutant enzyme from Escherichia coli strain BL21(DE3) by nickel affinity chromatography and gel filtration
Application: peroxidases are well-known biocatalysts produced by all organisms, especially microorganisms, and used in a number of biotechnological applications
Names used: bacterial lignin peroxidase; DypB; see also EC 1.11.1.14, cf. EC 1.11.1.19

Gonzalez-Perez, D.; Alcalde, M. The making of versatile peroxidase by directed evolution (2018), Biocatal. Biotransform., 36, 1-11 .
Organisms: Pleurotus eryngii
Protein: vpl2 (O94753)
Reaction and mechanism: 2 manganese(II) + 2 H+ + H2O2 = 2 manganese(III) + 2 H2O (at the ferric resting state, heme peroxidases are first activated by a single molecule of H2O2 to yield an oxidized catalytic intermediate called compound I (oxoferryl IV porphyrin p-cation radical), releasing one molecule of water as the only by-product. The enzyme then catalyzes two consecutive one-electron oxidations of two reducing substrates, regenerating the ground reduced state through a second catalytic intermediate called compound II (oxoferryl) and with the concomitant production of a second molecule of water. The main limiting step within this catalytic cycle is the low conversion rate from compound II to the ground state, which allows the former to accumulate and react with a new molecule of H2O2, either in the presence (with an excess of H2O2) or absence (at catalytic concentrations of H2O2) of the reducing substrate)
Natural substrates and products: 2 Mn(II) + 2 H+ + H2O2 -> 2 Mn(III) + 2 H2O; Reactive Black 5 + 2 H+ + H2O2 -> oxidized Reactive Black 5 + 2 H2O; veratryl alcohol + H2O2 -> verytryl aldehyde + 2 H2O
Substrates and products: 2,2'-azino-bis(3-ethylbenzothiazoline-6-sulfonic acid) + 2 H+ + H2O2 -> oxidized 2,2'-azino-bis(3-ethylbenzothiazoline-6-sulfonic acid) + 2 H2O; guaiacol + H2O2 -> oxidized guaiacol + 2 H2O; sinapic acid + H2O2 -> ? + 2 H2O
Cofactors: heme b
Metals and ions: Ca2+ (required, binding structure, three-dimensional modeling, overview)
Function: versatile peroxidase (VP) has an access channel that is open to the solvent and where low-redox potential substrates are oxidized. In addition, VP has a superficial catalytic tryptophan that, in its active state, oxidizes both low-redox and more significantly, high redox potential substrates through a long-range electron transfer pathway to the heme, like lignin peroxidase. In the sagittal plane of the protein structure there is a small heme access channel where Mn2+ is oxidized to Mn3+, the latter acting as a diffusible oxidizer as also occurs in MnP (EC 1.11.1.13); physiological function (versatile peroxidase (VP) secreted by white-rot fungi is involved in the degradation of lignin within land ecosystems, with a broad substrate scope and minor requirements)
Localisation: extracellular (the enzyme is secreted)
Variants: D22N/T45A/E83G/I103V/G107S/P141A/F186L (site-directed mutagenesis); E140G/P182S/Q229P (site-directed mutagenesis, the mutant BB-8 is active over an enhanced pH range compared to wild-type and displays strong hyperactivation after incubation at alkaline pH with a 3fold increase in activity, The active pH range for mutant BB-8 is expanded considerably for several substrates, including ABTS, sinapic acid and guaiacol. Consequently, BB-8 is active in the acid range (pH 3-4) and remarkably, in the pH interval from 5 to 9 in which the activity of the parental VP is negligible. The kinetic parameters measured for ABTS reveals enhanced catalytic efficiency at acid pH as result of increased affinity, which permits BB-8 to remain active at basic pHs. This effect is mostly attributed to the E140G mutation that enables the mutant to work with similar catalytic efficiency at pH 6 as the parental type at pH 3.5, due to the widening of the heme channel. Whilst the activity against Mn2+ is diminished due to the P182S mutation introduced close to this catalytic site, this mutation offers the first experimental insight into the role of the Mn2+ site for the direct (non-mediated) oxidation of ABTS at neutral/basic pH); E37K/H39R/V160A/T184M/Q202L/D213A/G330R (site-directed mutagenesis of enzyme mutant E37K/V160A/T184M/Q202L introducing three additional stabilizing point mutations, the final mutant (2-1B) shows an overall enhancement of 8°C in kinetic thermostability compared to wild-type enzyme, the specific activity increases 2.5fold, and the expression rate is enhanced by 52 fold. The thermostability mutant 2-1B displays remarkable stability at alkaline pH (with a residual activity above 60% at pH 9 after 120 h of incubation), which is rather unusual in fungal peroxidases. Although 2-1B is stable at alkaline conditions, there is hardly any activity at its three catalytic sites at basic pH); E37K/V160A/T184M/Q202L (site-directed mutagenesis, the secretion of the mutant enzyme from recombinant Saccharomyces cerevisiae improves 129fold compared to wild-type, yielding 22 mg/l of active, soluble and stable enzyme, overexpression in Pichia pastoris, the enzyme is secreted); due to its broad substrate scope and minor requirements, versatile peroxidase is an extremely attractive blueprint to be designed by the directed evolution tool-box, directed evolution for functional expression in Saccharomyces cerevisiae, directed evolution for activity at alkaline pH, overview; N11D/G35K/E40K/T45A/S86R/P141A/F186L/T323I (site-directed mutagenesis); W164X (site-directed mutagenesis, no activity at the catalytic Trp164 at basic pH due to the fact that the reduction potential of the Trp164 radical decreases as the pH increases, hindering the oxidation of high-redox potential substrates at neutral/basic pH. The long-range electron transfer pathway from Trp164 to the heme is permanently cancelled out at pHs above pH 5.0, thereby diverting the oxidative route for the oxidation of low-redox potential substrates to the other two catalytic sites at the time that the oxidation of high-redox potential compounds is supressed)
Cloning: all attempts to express a functional versatile peroxidase as soluble protein in Escherichia coli fail, recombinant enzyme expression and secretion from Saccharomyces cerevisiae, overexpression of enzyme mutant E37K/V160A/T184M/Q202L in Pichia pastoris
Names used: Vpl2

Ravichandran, A.; Rao, R.G.; Thammaiah, V.; Gopinath, S.M.; Sridhar, M. A versatile peroxidase from Lentinus squarrosulus towards enhanced delignification and in vitro digestibility of crop residues (2019), BioResources, 14, 5132-5149 .
Organisms: Lentinus squarrosulus, Lentinus squarrosulus TAMI004
Protein: a wild isolate [Lentinus squarrosulus, Lentinus squarrosulus TAMI004]
Natural substrates and products: 2 Mn(II) + 2 H+ + H2O2 -> 2 Mn(III) + 2 H2O [Lentinus squarrosulus, Lentinus squarrosulus TAMI004]; 2,6-dimethoxyphenol + 2 H+ + H2O2 -> oxidized 2,6-dimethoxyphenol + 2 H2O [Lentinus squarrosulus, Lentinus squarrosulus TAMI004]; versatile peroxidase oxidizes high molecular weight substrates through catalytic tryptophan at the surface resembling lignin peroxidase and Mn2+ to Mn3+ as in manganese peroxidase [Lentinus squarrosulus, Lentinus squarrosulus TAMI004]; Reactive Black 5 + 2 H+ + H2O2 -> oxidized Reactive Black 5 + 2 H2O [Lentinus squarrosulus, Lentinus squarrosulus TAMI004]; veratryl alcohol + H2O2 -> verytryl aldehyde + 2 H2O [Lentinus squarrosulus, Lentinus squarrosulus TAMI004]
Cofactors: heme [Lentinus squarrosulus]
Metals and ions: Fe2+ (in the heme group) [Lentinus squarrosulus]
Specific activity: manganese oxidizing activity is 12 U/ml in submerged and 131 U/ml in solid-state culture [Lentinus squarrosulus]
Function: versatile peroxidase, an extracellular heme protein of the ligninolytic system, is endowed with polyvalent catalytic sites that render this protein with high redox potential [Lentinus squarrosulus]; physiological function (treatment of crops with Lentinus squarrosulus rich in versatile peroxidase show a decrease in neutral detergent fiber, and acid detergent lignin contents, promptig delignification. Screening of wild isolates for a versatile peroxidase having exceptional efficiency for aromatics and manganese oxidation) [Lentinus squarrosulus]
Localisation: extracellular [Lentinus squarrosulus]
Source tissue: mycelium [Lentinus squarrosulus]
pH optimum: 3 (manganese peroxidase activity assay at, substrate Mn(II)) [Lentinus squarrosulus]; 4.5 (lignin peroxidase activity assay at, substrate Reactive Black 5) [Lentinus squarrosulus]
Application: agriculture (use of versatile peroxidase in enhancing the digestibility of straws is substantiated through proximate and in vitro digestibility analysis, use of versatile peroxidase in increasing the in vitro degradation of straws for enhancing feed utilization in ruminants. Usage of commonly available crop residues such as paddy straw, finger millet straw, foxtail millet straw, little millet straw, and barnyard millet straw (milled to 1 to 2 cm length and dried at a constant temperature of 70°C) in biodegradation studies) [Lentinus squarrosulus]

Ravichandran, A.; Rao, R.G.; Gopinath, S.M.; Sridhar, M. Augmenting versatile peroxidase production from Lentinus squarrosulus and its role in enhancing ruminant feed (2021), BioResources, 16, 1600-1615 .
Organisms: Lentinus squarrosulus
Protein: 12292 ITS
Natural substrates and products: 2 Mn(II) + 2 H+ + H2O2 -> 2 Mn(III) + 2 H2O; 2 Mn(II) + 2 H+ + H2O2; comment, then products: 12292 ITS 2 Mn(III) + 2 H2O
Substrates and products: 2 Mn(II) + 2 H+ + H2O2 -> 2 Mn(III) + 2 H2O; 2 Mn(II) + 2 H+ + H2O2 -> 12292 ITS 2 Mn(III) + 2 H2O; Fourier transform infrared (FTIR) analysis to assess the decolorization of Reactive Black 5 and kraft lignin by immobilized Lentinus squarrosulus in optimized production medium containing 0.01% RB5 and 0.02% kraft lignin Lentinus squarrosulus ? Fourier transform infrared (FTIR) analysis to assess the decolorization of Reactive Black 5 and kraft lignin by immobilized Lentinus squarrosulus in optimized production medium containing 0.01% RB5 and 0.02% kraft lignin; products: 12292 ITS; Reactive Black 5 + 2 H+ + H2O2 -> oxidized Reactive Black 5 + 2 H2O; Reactive Black 5 + 2 H+ + H2O2 -> 12292 ITS oxidized Reactive Black 5 + 2 H2O
Cofactors: heme
Metals and ions: Cu2+ though copper is not directly involved in the activity of versatile peroxidase, copper is an activator for multiple catabolic enzymes such as lytic polysaccharide monooxygenases (LPMO) and glyoxal oxidases that are indirectly involved with versatile peroxidase activity; Fe2+ in the heme group
Function: evolution versatile peroxidase is regarded as a hybrid of lignin peroxidase and manganese peroxidase. This enzyme possesses the catalytic features of oxidation of aromatic compounds through long-range electron transfer (LRET) and Mn (II) to Mn (III), analogous to the latter peroxidase; metabolism ligninases, including laccase, lignin peroxidase, manganese peroxidase, and versatile peroxidase, are crucial components of the ligninolytic machinery. The white-rot fungi engage collective action of these enzymes in mineralization of the complex macromolecule; versatile peroxidase is endowed with polyvalent catalytic sites that render this protein with high redox potential; physiological function Lentinus squarrosulus is a saprophytic white-rot producing novel versatile peroxidase that is capable of selectively degrading lignin of the crop residues. Treatment of crops with Lentinus squarrosulus rich in versatile peroxidase show a decrease in neutral detergent fiber, and acid detergent lignin contents, promptig delignification Lentinus squarrosulus
Localisation: extracellular the enzyme is secreted
Source tissue: strains from solid-state and from submerged fermentations. The fungus produces high levels of versatile peroxidase at a C:N ratio of approximately 100, temperature of 35°C, and initial pH of 7.0. Evaluation and optimization of growth medium and production conditions, detailed overview. Versatile peroxidase production with Cu2+ exhibits the most remarkable effect followed by Zn2+. With all factors appropriate for production of versatile peroxidase, significant enzyme activity is detected in 3 days in the optimized culture medium
Variants: immobilization of Lentinus squarrosulus on inert polyurethane foam (PUF) with optimized medium for production enhances the versatile peroxidase yield multifold. Maximal yield of versatile peroxidase achieved through optimization and immobilization strategies is 116 U/ml Lentinus squarrosulus
Temperature optimum: 35 assay at
Application: agriculture use of versatile peroxidase in increasing the in vitro degradation of straws for enhancing feed utilization in ruminants
pH Optimum: 4.5 assay at

Mannino, M.H.; Patel, R.S.; Eccardt, A.M.; Perez Magnelli, R.A.; Robinson, C.L.C.; Janowiak, B.E.; Warren, D.E.; Fisher, J.S. Myoglobin as a versatile peroxidase implications for a more important role for vertebrate striated muscle in antioxidant defense (2019), Comp. Biochem. Physiol. B, 234, 9-17 .
Organisms: Equus caballus, Mus musculus
Protein: MB (P68082) [Equus caballus]; Mb (P04247) [Mus musculus]
Natural substrates and products: substrate specificity analysis, overview [Equus caballus, Mus musculus]
Substrates and products: 2,2'-azino-bis(3-ethylbenzothiazoline-6-sulfonic acid) + 2 H+ + H2O2 -> oxidized 2,2'-azino-bis(3-ethylbenzothiazoline-6-sulfonic acid) + 2 H2O [Equus caballus, Mus musculus]; 3,3',5,5'-tetramethylbenzidine + 2 H+ + H2O2 -> ? + 2 H2O [Equus caballus, Mus musculus]
Cofactors: heme (myoglobin (Mb) is the predominant oxygen-binding heme protein in vertebrate skeletal muscle and heart) [Equus caballus, Mus musculus]
Metals and ions: Fe2+ (required, located in the heme group) [Equus caballus, Mus musculus]
Inhibitors (-): NaOCl (the heme iron directly reacts with NaOCl. The heme reduces NaOCl toxicity towards Mb side-chains. The oxidized (Fe3+) form of Mb (metMB) peroxidase activity is significantly decreased after incubation with NaOCl and NaCN, but not with NaOCl alone) [Equus caballus, Mus musculus]
Function: malfunction (acetylation of tyrosine residues would inhibit peroxidase activity) [Equus caballus]; malfunction (Tyr103 acetylation significantly reduces the rate of ferrylMb auto-reduction, indicating the role of tyrosine residues as intramolecular substrates) [Mus musculus]; role of tyrosine residues in Mb peroxidase activity [Equus caballus]; role of tyrosine residues in Mb peroxidase activity, overview. Residue Y103 is important in orienting certain substrates in the heme pocket [Mus musculus]; physiological function (although their function is most commonly associated with facilitating oxygen storage and diffusion, myoglobin (Mb) has also been implicated in cellular antioxidant defense. The oxidized (Fe3+) form of Mb (metMB) can react with hydrogen peroxide (H2O2) to produce ferrylmyoglobin (ferrylMb). FerrylMb can be reduced back to metMb for another round of reaction with H2O2. Horse skeletal muscle Mb displays peroxidase activity using 2,2'-azino-di-(3-ethylbenzothiazoline)-6-sulfonic acid (ABTS) and 3,3',5,5'-tetramethylbenzidine (TMB) as reducing substrates, as well as the biologically-relevant substrates NADH/NADPH, ascorbate, caffeic acid, and resveratrol. FerrylMb can be reduced by both ethanol and acetaldehyde. MetMb reacts with hypochlorite in a heme-dependent fashion, indicating that Mb could play a role in hypochlorite detoxification. Mb peroxidase activity might be an important antioxidant mechanism in vertebrate cardiac and skeletal muscle under a variety of physiological conditions, such as those that might occur in contracting skeletal muscle or during hypoxia) [Equus caballus, Mus musculus]
Source tissue: heart [Equus caballus, Mus musculus]; quadriceps [Mus musculus]; skeletal muscle [Equus caballus, Mus musculus]
pH optimum: 6.1 (assay at) [Mus musculus]
pH range: metMb peroxidase activity is pH-dependent, increasing as pH decreases from 7.4 to 6.1, which is biologically relevant to anaerobic vertebrate muscle when incurring intracellular lactic acidosis [Equus caballus, Mus musculus]
Temperature optimum: 35 °C (assay at) [Mus musculus]
Names used: Mb peroxidase [Equus caballus, Mus musculus]; metMb peroxidase [Equus caballus, Mus musculus]; myoglobin [Equus caballus, Mus musculus]

Sanchez-Alejandro, F.; Baratto, M.C.; Basosi, R.; Graeve, O.; Vazquez-Duhalt, R. Addition of new catalytic sites on the surface of versatile peroxidase for enhancement of LRET catalysis (2019), Enzyme Microb. Technol., 131, 109429 .
Organisms: Bjerkandera adusta
Protein: Q3SC77
Substrates and products: 2 Mn(II) + 2 H+ + H2O2 -> 2 Mn(III) + 2 H2O (oxidation of Mn2+ to Mn3+ (manganese peroxidase activity) is measured as the H2O2-dependent formation of the complex malonate-Mn3+); 2,6-dimethoxyphenol + 2 H+ + H2O2 -> oxidized 2,6-dimethoxyphenol + 2 H2O (substrate 2,6-dimethoxyphenol (DMP) is transformed at the distal site of heme prosthetic group (lignin peroxidase activity)); the oxidation of 2,6-dimethylphenol, Mn2+ and remazol brilliant blue R (RBBR) of the three different substrates occurs at different active sites of the enzyme molecule. Versatile peroxidase (VP) from Bjerkandera adusta is an enzyme able to oxidize bulky and high-redox substrates trough a long-range electron t (LRET) pathway. The catalytic rate of the LRET mediated transformation shows a good correlation with the ionization energy of the additional amino acid on the protein surface; remazol brilliant blue R + H2O2 -> ? + 2 H2O (transformation of the bulky substrate remazol brilliant blue R (RBBR), is monitored at its maximum visible absorbance wavelength of 590 nm)
Cofactors: heme (prosthetic group)
KM: Michaelis-Menten kinetics
Function: versatile peroxidase (VP) from Bjerkandera adusta is able to oxidize bulky and high-redox substrates through a long-range electron transfer (LRET) pathway
Variants: introduction of radical-forming aromatic amino acids by chemical modification of the protein surface is performed using carbodiimide and succiniimide as carboxyl group activators, and the catalytic implications of these additional surface active-sites on the oxidation of 2,6-dimethylphenol, Mn2+, and remazol brilliant blue R (RBBR) are determined. These three different substrates are oxidized in different active sites of the enzyme molecule, of which the high redox RBBR is the only one that is transformed by an external radical formed in the protein surface. Both catalytic constants kcat and KM are significantly affected by the chemical modifications. Tryptophan- and tyrosine-modified versatile peroxidase shows higher catalytic transformation than the unmodified enzyme for RBBR, while the Mn2+ oxidation is significantly reduced by all chemical modifications. Formation of additional protein-based radicals after the chemical modification with radical-forming amino acids is determined by electron paramagnetic resonance studies. The chemical modification could modify any free amino or free carboxylic groups. The access channel to the heme edge is formed by two lysines (K212 and K275) and a glutamic acid (E169) that are prone to be modified. Method overview
pH optimum: 4 (assay at)

Durdic, K.I.; Ostafe, R.; Durdevic Delmas, A.; Popovic, N.; Schillberg, S.; Fischer, R.; Prodanovic, R. Saturation mutagenesis to improve the degradation of azo dyes by versatile peroxidase and application in form of VP-coated yeast cell walls (2020), Enzyme Microb. Technol., 136, 109509 .
Organisms: Pleurotus eryngii
Protein: vps1 (Q9UVP6)
Natural substrates and products: 2 Mn(II) + 2 H+ + H2O2 -> 2 Mn(III) + 2 H2O
Substrates and products: guaiacol + H2O2 -> oxidized guaiacol + 2 H2O; the enzyme shows a broad substrate spectrum; veratryl alcohol + H2O2 -> 3,4-dimethoxybenzoic acid + 2 H2O
Cofactors: heme
KM: kinetic parameters for wild-type enzyme and five selected mutant variants with dye substrates, comparisons, overview
Specific activity: activities of wild-type enzyme and five selected mutant variants with dye substrates, comparisons, overview
Function: evolution (versatile peroxidase (VP) is a lignin-degrading heme-containing oxidoreductase classified as a class II peroxidase, which is secreted by several species of basidiomycetes, mostly from the genera Pleurotus and Bjerkandera); physiological function (versatile peroxidase (VP) from Pleurotus eryngii is a heme-containing peroxidase with a broad substrate spectrum that can break down many structurally distinct pollutants, including azo dyes. Versatile peroxidase is a hybrid enzyme that combines the catalytic characteristics of MnP (i.e., the ability to oxidase Mn2+ to Mn3+, which when complexed by organic acids can oxidize aromatic compounds, EC 1.11.1.13) with the LiP-like ability (EC 1.11.1.14) to use the long-range electron transfer (LRET) pathway based on surface-exposed catalytic tryptophan for the oxidation of compounds with a higher redox potential. Versatile peroxidase can directly oxidize many high-redox-potential dyes, whereas LiP requires various redox mediators to complete the same reaction. Verstaile peroxidase can also oxidize veratryl alcohol but has a much lower affinity for it as compared to lignin peroxidase (LiP))
Localisation: extracellular (the enzyme is secreted)
Variants: improvement of degradation of azo dyes by versatile peroxidase through saturation mutagenesis and application in form of VP-coated yeast cell walls. Via saturation mutagenesis, two amino acids in the catalytic tryptophan environment of the enzyme are altered (V160 and A260). Library screening with three azo dyes reveals that these two positions have a significant influence on substrate specificity. Enzyme variants with up to 16fold higher catalytic efficiency for different azo dyes are isolated and sequenced. Immobilization of versatile peroxidase on the surface of yeast cells in purified cell wall fragments after lysis, the enzyme VP embedded in the cell wall retains about 70 % of its initial activity after 10 cycles of dye degradation each lasting 12 h; V160I/A260G (site-directed mutagenesis, the mutant MV4 shows increased dye degradation activity compared to the wild-type enzymen with Evans blue, Amido black 10B, and especially with Guinea green B); V160I/A260V (site-directed mutagenesis, the mutant MV5 shows increased dye degradation activity compared to the wild-type enzyme with Evans blue, and Guinea green B, but not with Amido black 10B); V160L/A260S (site-directed mutagenesis, the mutant MV1 shows increased dye degradation activity compared to the wild-type enzyme); V160Y (site-directed mutagenesis, the mutant MV2 shows increased dye degradation activity compared to the wild-type enzyme with Evans blue and Amido black 10B, but not with Guinea green B); V160Y/A260R (site-directed mutagenesis, the mutant MV3 shows increased dye degradation activity compared to the wild-type enzyme with Evans blue and Amido black 10B, but not with Guinea green B)
Subunits: x * 42000, wild-type enzyme, sequence calculation x * 51500, Aga2-fusion enzyme, sequence calculation, x * 50000-65000, recombinant hyperglycosylated Aga2-fusion enzyme, SDS-PAGE
pH optimum: 3.5 (assay at)
Cloning: generation of an enzyme saturation mutagenesis library by site-directed muztagenesis, recombinant expression of enzyme mutants in Saccharomyces cerevisiae strain EBY100, DNA and amino acid sequence determination and analysis.The recombinant enzyme shows microheterogeneity due to hyperglycosylation in Saccharomyces cerevisiae
Purification: extraction and purification of Aga2-VP fusion enzyme proteins from Saccharomyces cerevisiae strain EBY100 cell walls by dialysis, and ultrafiltration, followed by ion exchange chromatography
Application: environmental protection (the enzyme immobilized on yeast cell wall fragments can be used for longterm bioremediation of environments contaminated with azo dyes)
Names used: VPS1 (UniProt); VPS1 (gene name, UniProt)